4-anisic acid
Mus musculus, Comparative Toxicogenomics Database, MeSH C004520

Effects on cell and tissue processes:
- [Diquat affects carboxylic acid metabolic process] which results in increased abundance of 4-anisic acid, in Kidney (PMID 36851058)
